Dependence of the cyclic nucleotide signaling pathway on Ca2+ influx through Cav channels
Ion Channels and Signaling in the Pituitary Gland. Stanko S. Stojilkovic, et al. Endocr Rev. 2010 Dec;31(6):845-915. PMC3365841, F9

Dependence of the cyclic nucleotide signaling pathway on Ca2+ influx through Cav channels. Calcium stimulates the activity of several adenylyl cyclases, PDE1, and nitric oxide synthase (NOS) in a calmodulin (CaM)-dependent manner (continuous lines). It also inhibits some adenylyl cyclase isozymes and sGS directly (dotted lines). Changes in the resting membrane potential affect the multidrug resistance protein (MRP)-mediated cyclic nucleotide efflux. PKG, Protein kinase G; LPS+IFN, lipopolysaccharide and interferon.
